Functional roles, each with the reactions it catalyses.

Lysophospholipase (EC 3.1.1.5)
  H2O + 1-dodecanoyl-sn-glycerol 3-phosphate => H+ + Glycerol-3-phosphate + ddca (rxn08796)
  H2O + 1-tetradecanoyl-sn-glycerol 3-phosphate => H+ + Glycerol-3-phosphate + Myristic acid (rxn08797)
  H2O + 1-tetradec-7-enoyl-sn-glycerol 3-phosphate <=> 2 H+ + Glycerol-3-phosphate + tetradecenoate (rxn08798)
  H2O + 1-hexadecanoyl-sn-glycerol 3-phosphate <=> 2 H+ + Glycerol-3-phosphate + Palmitate (rxn08799)
  H2O + 1-hexadec-9-enoyl-sn-glycerol 3-phosphate <=> 2 H+ + Glycerol-3-phosphate + hexadecenoate (rxn08800)
  H2O + 1-octadecanoyl-sn-glycerol 3-phosphate => H+ + Glycerol-3-phosphate + ocdca (rxn08801)
  H2O + 1-octadec-11-enoyl-sn-glycerol 3-phosphate <=> 2 H+ + Glycerol-3-phosphate + octadecenoate (rxn08802)
  H2O + 1-Acyl-sn-glycero-3-phosphoethanolamine dodecanoyl <=> H+ + Glycerophosphoethanolamine + ddca (rxn08803)
  H2O + 1-Acyl-sn-glycero-3-phosphoethanolamine tetradecanoyl <=> H+ + Glycerophosphoethanolamine + Myristic acid (rxn08804)
  H2O + 1-Acyl-sn-glycero-3-phosphoethanolamine tetradec-7-enoyl <=> H+ + Glycerophosphoethanolamine + tetradecenoate (rxn08805)
  H2O + 1-Acyl-sn-glycero-3-phosphoethanolamine hexadecanoyl <=> H+ + Palmitate + Glycerophosphoethanolamine (rxn08806)
  H2O + 1-Acyl-sn-glycero-3-phosphoethanolamine hexadec-9-enoyl <=> H+ + Glycerophosphoethanolamine + hexadecenoate (rxn08807)
  H2O + H+ + L-2-Lysophosphatidylethanolamine <=> Glycerophosphoethanolamine + ocdca (rxn08808)
  H2O + L-2-Lysophosphatidylethanolamine <=> H+ + Glycerophosphoethanolamine + octadecenoate (rxn08809)
  H2O + 1-Acyl-sn-glycero-3-phosphoglycerol dodecanoyl <=> H+ + ddca + Glycerophosphoglycerol (rxn08810)
  H2O + 1-Acyl-sn-glycero-3-phosphoglycerol tetradecanoyl <=> H+ + Glycerophosphoglycerol + Myristic acid (rxn08811)
  H2O + 1-Acyl-sn-glycero-3-phosphoglycerol tetradec-7-enoyl <=> H+ + Glycerophosphoglycerol + tetradecenoate (rxn08812)
  H2O + 1-Acyl-sn-glycero-3-phosphoglycerol hexadecanoyl <=> H+ + Palmitate + Glycerophosphoglycerol (rxn08813)
  H2O + 1-Acyl-sn-glycero-3-phosphoglycerol hexadec-9-enoyl <=> H+ + Glycerophosphoglycerol + hexadecenoate (rxn08814)
  H2O + 1-Acyl-sn-glycero-3-phosphoglycerol octadecanoyl <=> H+ + ocdca + Glycerophosphoglycerol (rxn08815)
  H2O + 1-Acyl-sn-glycero-3-phosphoglycerol octadec-11-enoyl <=> H+ + Glycerophosphoglycerol + octadecenoate (rxn08816)
  H2O + 2-dodecanoyl-sn-glycerol 3-phosphate <=> 2 H+ + Glycerol-3-phosphate + ddca (rxn08817)
  H2O + 2-tetradecanoyl-sn-glycerol 3-phosphate <=> 2 H+ + Glycerol-3-phosphate + Myristic acid (rxn08818)
  H2O + 2-tetradec-7-enoyl-sn-glycerol 3-phosphate <=> 2 H+ + Glycerol-3-phosphate + tetradecenoate (rxn08819)
  H2O + 2-hexadecanoyl-sn-glycerol 3-phosphate <=> 2 H+ + Glycerol-3-phosphate + Palmitate (rxn08820)
  H2O + 2-hexadec-9-enoyl-sn-glycerol 3-phosphate <=> 2 H+ + Glycerol-3-phosphate + hexadecenoate (rxn08821)
  H2O + 2-octadecanoyl-sn-glycerol 3-phosphate <=> 2 H+ + Glycerol-3-phosphate + ocdca (rxn08822)
  H2O + 2-octadec-11-enoyl-sn-glycerol 3-phosphate <=> 2 H+ + Glycerol-3-phosphate + octadecenoate (rxn08823)
  H2O + 2-Acyl-sn-glycero-3-phosphoethanolamine dodecanoyl <=> H+ + Glycerophosphoethanolamine + ddca (rxn08838)
  H2O + 2-Acyl-sn-glycero-3-phosphoethanolamine tetradecanoyl <=> H+ + Glycerophosphoethanolamine + Myristic acid (rxn08839)
  H2O + 2-Acyl-sn-glycero-3-phosphoethanolamine tetradec-7-enoyl <=> H+ + Glycerophosphoethanolamine + tetradecenoate (rxn08840)
  H2O + 2-Acyl-sn-glycero-3-phosphoethanolamine (n-C16:0) <=> H+ + Palmitate + Glycerophosphoethanolamine (rxn08841)
  H2O + 2-Acyl-sn-glycero-3-phosphoethanolamine hexadec-9-enoyl <=> H+ + Glycerophosphoethanolamine + hexadecenoate (rxn08842)
  H2O + 2-Acyl-sn-glycero-3-phosphoethanolamine (n-C18:0) <=> H+ + Glycerophosphoethanolamine + ocdca (rxn08843)
  H2O + 2-Acyl-sn-glycero-3-phosphoethanolamine octadec-11-enoyl <=> H+ + Glycerophosphoethanolamine + octadecenoate (rxn08844)
  H2O + 2-Acyl-sn-glycero-3-phosphoglycerol dodecanoyl <=> H+ + ddca + Glycerophosphoglycerol (rxn08845)
  H2O + 2-Acyl-sn-glycero-3-phosphoglycerol tetradecanoyl <=> H+ + Glycerophosphoglycerol + Myristic acid (rxn08846)
  H2O + 2-Acyl-sn-glycero-3-phosphoglycerol tetradec-7-enoyl <=> H+ + Glycerophosphoglycerol + tetradecenoate (rxn08847)
  H2O + 2-Acyl-sn-glycero-3-phosphoglycerol hexadecanoyl <=> H+ + Palmitate + Glycerophosphoglycerol (rxn08848)
  H2O + 2-Acyl-sn-glycero-3-phosphoglycerol hexadec-9-enoyl <=> H+ + Glycerophosphoglycerol + hexadecenoate (rxn08849)
  H2O + 2-Acyl-sn-glycero-3-phosphoglycerol octadecanoyl <=> H+ + ocdca + Glycerophosphoglycerol (rxn08850)
  H2O + 2-Acyl-sn-glycero-3-phosphoglycerol octadec-11-enoyl <=> H+ + Glycerophosphoglycerol + octadecenoate (rxn08851)

The SEED subsystem above is Glutathione analogs: mycothiol.
Class: Stress Response > Oxidative stress